Slc35f5
Organism: Mus musculus
Protein name: Solute carrier family 35 member F5

Ligands in cell-cell communication lists:
1. Adenine: listed by MEBOCOST; metabolite transporter; PMID 33972798